Organism: Saccharomyces cerevisiae S288C
Source: YHTP2008, clusters from affinity purification and mass spectrometry

Subunits:
CDC36
NOT5

Related known complex: CCR4 complex; NOT complex

Complex: High-throughput cluster 215